A compound

Properties
* Formula: C18H21NO3
* Exact mass: 299.1521
* Mol weight: 299.36

Classification
* Phytochemical compounds > Alkaloids > Alkaloids derived from tyrosine > Isoquinoline alkaloids

The compound described above: Neopine
KEGG compound C09594

Cross-references
* CAS: 467-14-1
* PubChem: 11785
* ChEBI: 7509
* KNApSAcK: C00001893
* NIKKAJI: J5.906D
